Schematic depiction of unmodified hexaacylated glycoform I and glycoform derivatives with various non-stoichiometric substitutions with a third Kdo-Rha disaccharide
Regulated Assembly of LPS, Its Structural Alterations and Cellular Response to LPS Defects. Gracjana Klein, et al. Int J Mol Sci. 2019 Jan;20(2):356. PMC6358824, F2

Schematic depiction of unmodified hexaacylated glycoform I and glycoform derivatives with various non-stoichiometric substitutions with a third Kdo-Rha disaccharide. Various genes whose products mediate different steps in LPS biosynthesis and incorporation of different modifications are indicated. Glycoform I constitutes the major LPS species under non-stress conditions (A). Upon the induction of RpoE sigma factor and conditions inducing BasS/R and PhoB/R TCSs, the lipid A part is modified by P-EtN and l-Ara4N at 1 and 4′ position by EptA and ArnT, respectively (B). The induction of RpoE causes increased synthesis of EptB overcoming MgrR silencing and incorporation of P-EtN on the second Kdo (panels B1 and B2). The induction of RpoE favors pathway of the third Kdo incorporation by increased synthesis of WaaZ and repression of WaaR by the RybB sRNA, leading to synthesis of glycoforms with a third Kdo with attachment of Rha on the third Kdo with a concomitant truncation of the terminal GlcIII-HepIV disaccharide shown in violet background. The PhoB/R induction leads to the incorporation of GlcUA at the expense of HepII phosphorylation (blue background). Lipid A can also be modified by PagP generating heptaacylated lipid A and by the removal of acyl chains by LpxR in the OM after translocation (light brown background). Various sRNA-mediated controls are shown in blue color.
